RHEA:21700: acireductone synthase

Enzyme classification: EC 3.1.3.77, acireductone synthase
Equation: 5-methylsulfanyl-2,3-dioxopentyl phosphate + H2O = 1,2-dihydroxy-5-(methylsulfanyl)pent-1-en-3-one + phosphate
Participants:
- 5-methylsulfanyl-2,3-dioxopentyl phosphate [5-(methylsulfanyl)-2,3-dioxopentyl phosphate(2−)]: CHEBI:58828; formula C6H9O6PS, charge -2; SMILES CSCCC(=O)C(=O)COP(=O)([O-])[O-]
- H2O [water]: CHEBI:15377; formula H2O, charge 0; SMILES O
- 1,2-dihydroxy-5-(methylsulfanyl)pent-1-en-3-one [1,2-dihydroxy-5-(methylthio)pent-1-en-3-one]: CHEBI:49252; formula C6H10O3S, charge 0; SMILES CSCCC(=O)/C(O)=C/O
- phosphate [hydrogenphosphate]: CHEBI:43474; formula HO4P, charge -2; SMILES O=P([O-])([O-])O
Reaction SMILES (left to right): CSCCC(=O)C(=O)COP(=O)([O-])[O-].[H]O[H]>>CSCCC(=O)/C(O)=C/O.O=P([O-])([O-])O
Status: approved, chemically balanced.
Gene Ontology function: GO:0043874 acireductone synthase activity
Cross-references: MetaCyc 3.1.3.77-RXN; Reactome R-HSA-1237129.3; KEGG R07395
Comment: Multi-step reaction: RHEA:18769 and RHEA:14481

Enzymes curated in Swiss-Prot (171 proteins, 170 organisms):
- Klebsiella aerogenes (Enterobacter aerogenes): mtnC, Enolase-phosphatase E1 (P0C8L5; experimental; PMID:8227039)
- Acidiphilium cryptum (strain JF-5): mtnC, Enolase-phosphatase E1 (A5FUG6; by sequence model)
- Acyrthosiphon pisum (Pea aphid): ACYPI008421, Enolase-phosphatase E1 (C4WUT0; by sequence model)
- Aedes aegypti (Yellowfever mosquito) (Culex aegypti): AAEL000109, Enolase-phosphatase E1 (Q17Q32; by sequence model)
- Alcanivorax borkumensis (strain ATCC 700651 / DSM 11573 / NCIMB 13689 / SK2): mtnC, Enolase-phosphatase E1 (Q0VPK3; by sequence model)
- Anopheles gambiae (African malaria mosquito): AGAP003331, Enolase-phosphatase E1 (Q7Q9C0; by sequence model)
- Aquifex aeolicus (strain VF5): mtnC, Enolase-phosphatase E1 (O67786; by sequence model)
- Arabidopsis thaliana (Mouse-ear cress): At5g53850, Probable bifunctional methylthioribulose-1-phosphate dehydratase/enolase-phosphatase E1 (Q9FN41; by sequence model)
- Azotobacter vinelandii (strain DJ / ATCC BAA-1303): mtnC, Enolase-phosphatase E1 (C1DHH2; by sequence model)
- Bos taurus (Bovine): ENOPH1, Enolase-phosphatase E1 (Q0VD27; by sequence model)
- Botrytis cinerea (strain B05.10) (Noble rot fungus) (Botryotinia fuckeliana): utr4, Enolase-phosphatase E1 (A6SRT0; by sequence model)
- Bradyrhizobium sp. (strain BTAi1 / ATCC BAA-1182): mtnC, Enolase-phosphatase E1 (A5EES8; by sequence model)
- Branchiostoma floridae (Florida lancelet) (Amphioxus): BRAFLDRAFT_73099, Enolase-phosphatase E1 (C3XR70; by sequence model)
- Caenorhabditis briggsae: CBG23332, Enolase-phosphatase E1 (A8Y461; by sequence model)
- Caenorhabditis elegans: F58H1.3, Enolase-phosphatase E1 (Q21012; by sequence model)
- Candida albicans (strain SC5314 / ATCC MYA-2876) (Yeast): UTR4, Enolase-phosphatase E1 (Q5AM80; by sequence model)
- Candida albicans (strain WO-1) (Yeast): UTR4, Enolase-phosphatase E1 (C4YJE1; by sequence model)
- Candida dubliniensis (strain CD36 / ATCC MYA-646 / CBS 7987 / NCPF 3949 / NRRL Y-17841) (Yeast): UTR4, Enolase-phosphatase E1 (B9WAM8; by sequence model)
- Candida glabrata (strain ATCC 2001 / BCRC 20586 / JCM 3761 / NBRC 0622 / NRRL Y-65 / CBS 138) (Yeast) (Nakaseomyces glabratus): UTR4, Enolase-phosphatase E1 (Q6FLR5; by sequence model)
- Candida tropicalis (strain ATCC MYA-3404 / T1) (Yeast): UTR4, Enolase-phosphatase E1 (C5M5Z6; by sequence model)
- Chaetomium globosum (strain ATCC 6205 / CBS 148.51 / DSM 1962 / NBRC 6347 / NRRL 1970) (Soil fungus): UTR4, Enolase-phosphatase E1 (Q2H683; by sequence model)
- Citrobacter koseri (strain ATCC BAA-895 / CDC 4225-83 / SGSC4696): mtnC, Enolase-phosphatase E1 (A8ANI1; by sequence model)
- Clavispora lusitaniae (strain ATCC 42720) (Yeast) (Candida lusitaniae): UTR4, Enolase-phosphatase E1 (C4Y3W1; by sequence model)
- Cronobacter sakazakii (Enterobacter sakazakii): mtnC, Enolase-phosphatase E1 (Q3ZUZ9; by sequence model)
- Cronobacter sakazakii (strain ATCC BAA-894) (Enterobacter sakazakii): mtnC, Enolase-phosphatase E1 (A7MK11; by sequence model)
- Culex quinquefasciatus (Southern house mosquito) (Culex pungens): CPIJ009638, Enolase-phosphatase E1 (B0WQG0)
- Danio rerio (Zebrafish) (Brachydanio rerio): enoph1, Enolase-phosphatase E1 (Q6GMI7; by sequence model)
- Debaryomyces hansenii (strain ATCC 36239 / CBS 767 / BCRC 21394 / JCM 1990 / NBRC 0083 / IGC 2968) (Yeast) (Torulaspora hansenii): UTR4, Enolase-phosphatase E1 (Q6BXC7; by sequence model)
- Dictyostelium discoideum (Social amoeba): enoph1, Enolase-phosphatase E1 (Q55FM6; by sequence model)
- Drosophila ananassae (Fruit fly): GF16066, Enolase-phosphatase E1 (B3M173; by sequence model)
- Drosophila erecta (Fruit fly): GG11122, Enolase-phosphatase E1 (B3P2A7; by sequence model)
- Drosophila grimshawi (Hawaiian fruit fly) (Idiomyia grimshawi): GH22720, Enolase-phosphatase E1 (B4JSP3; by sequence model)
- Drosophila melanogaster (Fruit fly): Enoph, Enolase-phosphatase E1 (Q9VN95; by sequence model)
- Drosophila mojavensis (Fruit fly): GI10215, Enolase-phosphatase E1 (B4KCL9; by sequence model)
- Drosophila persimilis (Fruit fly): GL22195, Enolase-phosphatase E1 (B4GFE6; by sequence model)
- Drosophila pseudoobscura pseudoobscura (Fruit fly): GA11453, Enolase-phosphatase E1 (Q296B0; by sequence model)
- Drosophila sechellia (Fruit fly): GM10653, Enolase-phosphatase E1 (B4I3X6; by sequence model)
- Drosophila simulans (Fruit fly): GD19634, Enolase-phosphatase E1 (B4QW91; by sequence model)
- Drosophila virilis (Fruit fly): GJ11016, Enolase-phosphatase E1 (B4M4X4; by sequence model)
- Drosophila willistoni (Fruit fly): GK14286, Enolase-phosphatase E1 (B4NI64; by sequence model)
- Drosophila yakuba (Fruit fly): GE25301, Enolase-phosphatase E1 (B4PV71; by sequence model)
- Enterobacter sp. (strain 638): mtnC, Enolase-phosphatase E1 (A4W7Z3; by sequence model)
- Eremothecium gossypii (strain ATCC 10895 / CBS 109.51 / FGSC 9923 / NRRL Y-1056) (Yeast) (Ashbya gossypii): UTR4, Enolase-phosphatase E1 (Q753F5; by sequence model)
- Erwinia tasmaniensis (strain DSM 17950 / CFBP 7177 / CIP 109463 / NCPPB 4357 / Et1/99): mtnC, Enolase-phosphatase E1 (B2VIR2; by sequence model)
- Frankia alni (strain DSM 45986 / CECT 9034 / ACN14a): mtnC, Enolase-phosphatase E1 (Q0RQV6; by sequence model)
- Fusarium vanettenii (strain ATCC MYA-4622 / CBS 123669 / FGSC 9596 / NRRL 45880 / 77-13-4) (Fusarium solani subsp. pisi): UTR4, Enolase-phosphatase E1 (C7Z9X4; by sequence model)
- Gluconacetobacter diazotrophicus (strain ATCC 49037 / DSM 5601 / CCUG 37298 / CIP 103539 / LMG 7603 / PAl5): mtnC, Enolase-phosphatase E1 (A9H8G7; by sequence model)
- Gluconobacter oxydans (strain 621H) (Gluconobacter suboxydans): mtnC, Enolase-phosphatase E1 (Q5FRJ1; by sequence model)
- Granulibacter bethesdensis (strain ATCC BAA-1260 / CGDNIH1): mtnC, Enolase-phosphatase E1 (Q0BPT7; by sequence model)
- Hahella chejuensis (strain KCTC 2396): mtnC, Enolase-phosphatase E1 (Q2SKZ0; by sequence model)
- Homo sapiens (Human): ENOPH1, Enolase-phosphatase E1 (Q9UHY7; by sequence model)
- Hydrogenobaculum sp. (strain Y04AAS1): mtnC, Enolase-phosphatase E1 (B4U605; by sequence model)
- Klebsiella oxytoca: mtnC, Enolase-phosphatase E1 (Q48389; by sequence model)
- Klebsiella pneumoniae subsp. pneumoniae (strain ATCC 700721 / MGH 78578): mtnC, Enolase-phosphatase E1 (A6T673; by sequence model)
- Klebsiella variicola (strain 342) (Klebsiella pneumoniae): mtnC, Enolase-phosphatase E1 (B5XZU3; by sequence model)
- Kluyveromyces lactis (strain ATCC 8585 / CBS 2359 / DSM 70799 / NBRC 1267 / NRRL Y-1140 / WM37) (Yeast) (Candida sphaerica): UTR4, Enolase-phosphatase E1 (Q6CM87; by sequence model)
- Komagataella phaffii (strain GS115 / ATCC 20864) (Yeast) (Pichia pastoris): UTR4, Enolase-phosphatase E1 (C4R1T9; by sequence model)
- Lachancea thermotolerans (strain ATCC 56472 / CBS 6340 / NRRL Y-8284) (Yeast) (Kluyveromyces thermotolerans): UTR4, Enolase-phosphatase E1 (C5DDS4; by sequence model)
- Leptospira biflexa serovar Patoc (strain Patoc 1 / ATCC 23582 / Paris): mtnC, Enolase-phosphatase E1 (B0SP16; by sequence model)
- Leptospira biflexa serovar Patoc (strain Patoc 1 / Ames): mtnC, Enolase-phosphatase E1 (B0SFG5; by sequence model)
- Leptospira borgpetersenii serovar Hardjo-bovis (strain JB197): mtnC, Enolase-phosphatase E1 (Q04QY0; by sequence model)
- Leptospira borgpetersenii serovar Hardjo-bovis (strain L550): mtnC, Enolase-phosphatase E1 (Q04Z87; by sequence model)
- Leptospira interrogans serogroup Icterohaemorrhagiae serovar Lai (strain 56601): mtnC, Enolase-phosphatase E1 (Q8F7L5; by sequence model)
- Leptospira interrogans serogroup Icterohaemorrhagiae serovar copenhageni (strain Fiocruz L1-130): mtnC, Enolase-phosphatase E1 (Q72NW0; by sequence model)
- Lodderomyces elongisporus (strain ATCC 11503 / CBS 2605 / JCM 1781 / NBRC 1676 / NRRL YB-4239) (Yeast) (Saccharomyces elongisporus): UTR4, Enolase-phosphatase E1 (A5DUA7; by sequence model)
- Marinobacter nauticus (strain ATCC 700491 / DSM 11845 / VT8) (Marinobacter aquaeolei): mtnC, Enolase-phosphatase E1 (A1TZ36; by sequence model)
- Methylococcus capsulatus (strain ATCC 33009 / NCIMB 11132 / Bath): mtnC, Enolase-phosphatase E1 (Q60AP9; by sequence model)
- Meyerozyma guilliermondii (strain ATCC 6260 / CBS 566 / DSM 6381 / JCM 1539 / NBRC 10279 / NRRL Y-324) (Yeast) (Candida guilliermondii): UTR4, Enolase-phosphatase E1 (A5DIR2; by sequence model)
- Monosiga brevicollis (Choanoflagellate): 26645, Enolase-phosphatase E1 (A9V2Y9; by sequence model)
- Mus musculus (Mouse): Enoph1, Enolase-phosphatase E1 (Q8BGB7; by sequence model)
- Naegleria gruberi (Amoeba): NAEGRDRAFT_60166, Enolase-phosphatase E1 (D2UYP1; by sequence model)
- Neurospora crassa (strain ATCC 24698 / 74-OR23-1A / CBS 708.71 / DSM 1257 / FGSC 987): utr4, Enolase-phosphatase E1 (Q7SBS7; by sequence model)
- Nocardia farcinica (strain IFM 10152): mtnC, Enolase-phosphatase E1 (Q5YQZ4; by sequence model)
- Oryza sativa subsp. indica (Rice): OsI_36120, Probable bifunctional methylthioribulose-1-phosphate dehydratase/enolase-phosphatase E1 (B8BKI7; by sequence model)
- Oryza sativa subsp. japonica (Rice): Os11g0484000, Probable bifunctional methylthioribulose-1-phosphate dehydratase/enolase-phosphatase E1 (Q2R483; by sequence model)
- Parasynechococcus marenigrum (strain WH8102): mtnC, Enolase-phosphatase E1 (Q7U4U9; by sequence model)
- Parvibaculum lavamentivorans (strain DS-1 / DSM 13023 / NCIMB 13966): mtnC, Enolase-phosphatase E1 (A7HU88; by sequence model)
- Pectobacterium atrosepticum (strain SCRI 1043 / ATCC BAA-672) (Erwinia carotovora subsp. atroseptica): mtnC, Enolase-phosphatase E1 (Q6D1G2; by sequence model)
- Pectobacterium carotovorum subsp. carotovorum (strain PC1): mtnC, Enolase-phosphatase E1 (C6DCZ3; by sequence model)
- Persephonella marina (strain DSM 14350 / EX-H1): mtnC, Enolase-phosphatase E1 (C0QPL9; by sequence model)
- Physcomitrium patens (Spreading-leaved earth moss) (Physcomitrella patens): PHYPADRAFT_111231, Probable bifunctional methylthioribulose-1-phosphate dehydratase/enolase-phosphatase E1 (A9RBS1; by sequence model)
- Picosynechococcus sp. (strain ATCC 27264 / PCC 7002 / PR-6) (Agmenellum quadruplicatum): mtnC, Enolase-phosphatase E1 (B1XPT1; by sequence model)
- Podospora anserina (strain S / ATCC MYA-4624 / DSM 980 / FGSC 10383) (Pleurage anserina): UTR4, Enolase-phosphatase E1 (B2AWZ9; by sequence model)
- Populus trichocarpa (Western balsam poplar) (Populus balsamifera subsp. trichocarpa): POPTR_0001s40980g, Probable bifunctional methylthioribulose-1-phosphate dehydratase/enolase-phosphatase E1 (B9N1F9; by sequence model)
- Prochlorococcus marinus (strain MIT 9303): mtnC, Enolase-phosphatase E1 (A2CBQ3; by sequence model)
- Prochlorococcus marinus (strain MIT 9313): mtnC, Enolase-phosphatase E1 (Q7V8Y7; by sequence model)
- Pseudomonas aeruginosa (strain ATCC 15692 / DSM 22644 / CIP 104116 / JCM 14847 / LMG 12228 / 1C / PRS 101 / PAO1): mtnC, Enolase-phosphatase E1 (Q9I340; by sequence model)
- Pseudomonas aeruginosa (strain LESB58): mtnC, Enolase-phosphatase E1 (B7UV36; by sequence model)
- Pseudomonas aeruginosa (strain UCBPP-PA14): mtnC, Enolase-phosphatase E1 (Q02KH5; by sequence model)
- Pseudomonas fluorescens (strain Pf0-1): mtnC, Enolase-phosphatase E1 (Q3KFI7; by sequence model)
- Pseudomonas paraeruginosa (strain DSM 24068 / PA7) (Pseudomonas aeruginosa (strain PA7)): mtnC, Enolase-phosphatase E1 (A6V7A6; by sequence model)
- Pseudomonas savastanoi pv. phaseolicola (strain 1448A / Race 6) (Pseudomonas syringae pv. phaseolicola (strain 1448A / Race 6)): mtnC, Enolase-phosphatase E1 (Q48KM6; by sequence model)
- Pseudomonas syringae pv. syringae (strain B728a): mtnC, Enolase-phosphatase E1 (Q4ZVB8; by sequence model)
- Pseudomonas syringae pv. tomato (strain ATCC BAA-871 / DC3000): mtnC, Enolase-phosphatase E1 (Q884P1; by sequence model)
- Pyricularia oryzae (strain 70-15 / ATCC MYA-4617 / FGSC 8958) (Rice blast fungus) (Magnaporthe oryzae): UTR4, Enolase-phosphatase E1 (A4RM80; by sequence model)
- Rattus norvegicus (Rat): Enoph1, Enolase-phosphatase E1 (Q5PPH0; by sequence model)
- Ricinus communis (Castor bean): RCOM_0591060, Probable bifunctional methylthioribulose-1-phosphate dehydratase/enolase-phosphatase E1 (B9SQI7; by sequence model)
- Saccharomyces cerevisiae (strain ATCC 204508 / S288c) (Baker's yeast): UTR4, Enolase-phosphatase E1 (P32626; by sequence model)
- Saccharomyces cerevisiae (strain AWRI1631) (Baker's yeast): UTR4, Enolase-phosphatase E1 (B5VH97; by sequence model)
- Saccharomyces cerevisiae (strain JAY291) (Baker's yeast): UTR4, Enolase-phosphatase E1 (C7GKE1; by sequence model)
- Saccharomyces cerevisiae (strain RM11-1a) (Baker's yeast): UTR4, Enolase-phosphatase E1 (B3LRX9; by sequence model)
- Saccharomyces cerevisiae (strain YJM789) (Baker's yeast): UTR4, Enolase-phosphatase E1 (A6ZQR2; by sequence model)
- Saccharopolyspora erythraea (strain ATCC 11635 / DSM 40517 / JCM 4748 / NBRC 13426 / NCIMB 8594 / NRRL 2338): mtnC, Enolase-phosphatase E1 (A4FFQ6; by sequence model)
- Salmo salar (Atlantic salmon): enoph1, Enolase-phosphatase E1 (B5X2D1; by sequence model)
- Scheffersomyces stipitis (strain ATCC 58785 / CBS 6054 / NBRC 10063 / NRRL Y-11545) (Yeast) (Pichia stipitis): UTR4, Enolase-phosphatase E1 (A3LRM2; by sequence model)
- Schizosaccharomyces japonicus (strain yFS275 / FY16936) (Fission yeast): utr4, Enolase-phosphatase E1 (B6JXU1; by sequence model)
- Schizosaccharomyces pombe (strain 972 / ATCC 24843) (Fission yeast): utr4, Enolase-phosphatase E1 (Q9P6Q2; by sequence model)
- Sclerotinia sclerotiorum (strain ATCC 18683 / 1980 / Ss-1) (White mold) (Whetzelinia sclerotiorum): utr4, Enolase-phosphatase E1 (A7E3Z4; by sequence model)
- Serratia proteamaculans (strain 568): mtnC, Enolase-phosphatase E1 (A8GAA9; by sequence model)
- Shewanella amazonensis (strain ATCC BAA-1098 / SB2B): mtnC, Enolase-phosphatase E1 (A1S1N0; by sequence model)
- Shewanella baltica (strain OS155 / ATCC BAA-1091): mtnC, Enolase-phosphatase E1 (A3DAG6; by sequence model)
- Shewanella baltica (strain OS185): mtnC, Enolase-phosphatase E1 (A6WHG9; by sequence model)
- Shewanella baltica (strain OS195): mtnC, Enolase-phosphatase E1 (A9KV69; by sequence model)
- Shewanella baltica (strain OS223): mtnC, Enolase-phosphatase E1 (B8E3J4; by sequence model)
- Shewanella denitrificans (strain OS217 / ATCC BAA-1090 / DSM 15013): mtnC, Enolase-phosphatase E1 (Q12T52; by sequence model)
- Shewanella frigidimarina (strain NCIMB 400): mtnC, Enolase-phosphatase E1 (Q07W23; by sequence model)
- Shewanella halifaxensis (strain HAW-EB4): mtnC, Enolase-phosphatase E1 (B0TM50; by sequence model)
- Shewanella loihica (strain ATCC BAA-1088 / PV-4): mtnC, Enolase-phosphatase E1 (A3QJI9; by sequence model)
- Shewanella oneidensis (strain ATCC 700550 / JCM 31522 / CIP 106686 / LMG 19005 / NCIMB 14063 / MR-1): mtnC, Enolase-phosphatase E1 (Q8EKK8; by sequence model)
- Shewanella pealeana (strain ATCC 700345 / ANG-SQ1): mtnC, Enolase-phosphatase E1 (A8HAA3; by sequence model)
- Shewanella piezotolerans (strain WP3 / JCM 13877): mtnC, Enolase-phosphatase E1 (B8CGX4; by sequence model)
- Shewanella putrefaciens (strain CN-32 / ATCC BAA-453): mtnC, Enolase-phosphatase E1 (A4Y1H2; by sequence model)
- Shewanella sediminis (strain HAW-EB3): mtnC, Enolase-phosphatase E1 (A8G1T3; by sequence model)
- Shewanella sp. (strain ANA-3): mtnC, Enolase-phosphatase E1 (A0KRB5; by sequence model)
- Shewanella sp. (strain MR-4): mtnC, Enolase-phosphatase E1 (Q0HP46; by sequence model)
- Shewanella sp. (strain MR-7): mtnC, Enolase-phosphatase E1 (Q0I0L4; by sequence model)
- Shewanella sp. (strain W3-18-1): mtnC, Enolase-phosphatase E1 (A1RQ67; by sequence model)
- Shewanella woodyi (strain ATCC 51908 / MS32): mtnC, Enolase-phosphatase E1 (B1KPZ1; by sequence model)
- Sorangium cellulosum (strain So ce56) (Polyangium cellulosum (strain So ce56)): mtnC, Enolase-phosphatase E1 (A9FCY5; by sequence model)
- Sordaria macrospora (strain ATCC MYA-333 / DSM 997 / K(L3346) / K-hell): UTR4, Enolase-phosphatase E1 (D1ZPB8; by sequence model)
- Sorghum bicolor (Sorghum) (Sorghum vulgare): SORBIDRAFT_0019s002010, Probable bifunctional methylthioribulose-1-phosphate dehydratase/enolase-phosphatase E1 (C6JS30; by sequence model)
- Stenotrophomonas maltophilia (strain K279a): mtnC, Enolase-phosphatase E1 (B2FPP2; by sequence model)
- Stenotrophomonas maltophilia (strain R551-3): mtnC, Enolase-phosphatase E1 (B4STR0; by sequence model)
- Streptomyces avermitilis (strain ATCC 31267 / DSM 46492 / JCM 5070 / NBRC 14893 / NCIMB 12804 / NRRL 8165 / MA-4680): mtnC, Enolase-phosphatase E1 (Q828K9; by sequence model)
- Sulfurihydrogenibium sp. (strain YO3AOP1): mtnC, Enolase-phosphatase E1 (B2V7G7; by sequence model)
- Synechococcus elongatus (strain ATCC 33912 / PCC 7942 / FACHB-805) (Anacystis nidulans R2): mtnC, Enolase-phosphatase E1 (Q31LP5; by sequence model)
- Synechococcus sp. (strain ATCC 27144 / PCC 6301 / SAUG 1402/1) (Anacystis nidulans): mtnC, Enolase-phosphatase E1 (Q5N078; by sequence model)
- Synechococcus sp. (strain CC9605): mtnC, Enolase-phosphatase E1 (Q3AMB9; by sequence model)
- Synechococcus sp. (strain CC9902): mtnC, Enolase-phosphatase E1 (Q3AWF3; by sequence model)
- Synechococcus sp. (strain RCC307): mtnC, Enolase-phosphatase E1 (A5GR42; by sequence model)
- Synechococcus sp. (strain WH7803): mtnC, Enolase-phosphatase E1 (A5GJ48; by sequence model)
- Thioalkalivibrio sulfidiphilus (strain HL-EbGR7): mtnC, Enolase-phosphatase E1 (B8GMB3; by sequence model)
- Vanderwaltozyma polyspora (strain ATCC 22028 / DSM 70294 / BCRC 21397 / CBS 2163 / NBRC 10782 / NRRL Y-8283 / UCD 57-17) (Kluyveromyces polysporus): UTR4, Enolase-phosphatase E1 (A7TN25; by sequence model)
- Verticillium alfalfae (strain VaMs.102 / ATCC MYA-4576 / FGSC 10136) (Verticillium wilt of alfalfa) (Verticillium albo-atrum): UTR4, Enolase-phosphatase E1 (C9SUS0; by sequence model)
- Vitis vinifera (Grape): VIT_19s0014g02480, Probable bifunctional methylthioribulose-1-phosphate dehydratase/enolase-phosphatase E1 1 (E0CSI1; by sequence model); VIT_12s0028g03470, Probable bifunctional methylthioribulose-1-phosphate dehydratase/enolase-phosphatase E1 2 (E0CTF3; by sequence model)
- Xanthobacter versatilis: mtnC, Enolase-phosphatase E1 (A7IJF6; by sequence model)
- Xanthomonas campestris pv. campestris (strain 8004): mtnC, Enolase-phosphatase E1 (Q4UU49; by sequence model)
- Xanthomonas campestris pv. campestris (strain ATCC 33913 / DSM 3586 / NCPPB 528 / LMG 568 / P 25): mtnC, Enolase-phosphatase E1 (Q8P9N5; by sequence model)
- Xanthomonas campestris pv. campestris (strain B100): mtnC, Enolase-phosphatase E1 (B0RSM3; by sequence model)
- Xanthomonas citri pv. citri (strain 306): mtnC, Enolase-phosphatase E1 (Q8PLG2; by sequence model)
- Xanthomonas euvesicatoria pv. vesicatoria (strain 85-10) (Xanthomonas campestris pv. vesicatoria): mtnC, Enolase-phosphatase E1 (Q3BUE8; by sequence model)
- Xanthomonas oryzae pv. oryzae (strain KACC10331 / KXO85): mtnC, Enolase-phosphatase E1 (Q5H0Y0; by sequence model)
- Xanthomonas oryzae pv. oryzae (strain MAFF 311018): mtnC, Enolase-phosphatase E1 (Q2P3W6; by sequence model)
- Xanthomonas oryzae pv. oryzae (strain PXO99A): mtnC1, Enolase-phosphatase E1 (B2SM84; by sequence model)
- Xenopus laevis (African clawed frog): enoph1, Enolase-phosphatase E1 (Q569R5; by sequence model)
- Xenopus tropicalis (Western clawed frog) (Silurana tropicalis): enoph1, Enolase-phosphatase E1 (Q28C69; by sequence model)
- Xylella fastidiosa (strain 9a5c): mtnC, Enolase-phosphatase E1 (Q9PBD3; by sequence model)
- Xylella fastidiosa (strain M12): mtnC, Enolase-phosphatase E1 (B0U3A6; by sequence model)
- Xylella fastidiosa (strain M23): mtnC, Enolase-phosphatase E1 (B2I5X4; by sequence model)
- Xylella fastidiosa (strain Temecula1 / ATCC 700964): mtnC, Enolase-phosphatase E1 (Q87C36; by sequence model)
- Yarrowia lipolytica (strain CLIB 122 / E 150) (Yeast) (Candida lipolytica): UTR4, Enolase-phosphatase E1 (Q6C8V1; by sequence model)
- Yersinia enterocolitica serotype O:8 / biotype 1B (strain NCTC 13174 / 8081): mtnC, Enolase-phosphatase E1 (A1JP11; by sequence model)
- Yersinia pestis (strain Pestoides F): mtnC, Enolase-phosphatase E1 (A4TPN1; by sequence model)
- Yersinia pestis bv. Antiqua (strain Angola): mtnC, Enolase-phosphatase E1 (A9R2Z7; by sequence model)
- Yersinia pseudotuberculosis serotype I (strain IP32953): mtnC, Enolase-phosphatase E1 (Q66E18; by sequence model)
- Yersinia pseudotuberculosis serotype IB (strain PB1/+): mtnC, Enolase-phosphatase E1 (B2K631; by sequence model)
- Yersinia pseudotuberculosis serotype O:1b (strain IP 31758): mtnC, Enolase-phosphatase E1 (A7FLL3; by sequence model)
- Yersinia pseudotuberculosis serotype O:3 (strain YPIII): mtnC, Enolase-phosphatase E1 (B1JIK5; by sequence model)
- Zea mays (Maize): Probable bifunctional methylthioribulose-1-phosphate dehydratase/enolase-phosphatase E1 (B4G0F3; by sequence model)
- Zygosaccharomyces rouxii (Yeast) (Saccharomyces rouxii): UTR4, Enolase-phosphatase E1 (C5DXI0; by sequence model)

Literature: PMID:15843022, PMID:7852397, PMID:8227039
